Pathway figure: Signalling Overlaps between Nitrate and Auxin in Regulation of The Root System Architecture: Insights from the Arabidopsis thaliana
Paper: Signalling Overlaps between Nitrate and Auxin in Regulation of The Root System Architecture: Insights from the Arabidopsis thaliana. Muhammad Asim, et al. Int J Mol Sci. 2020 Apr;21(8):2880. PMC7215989, F2

Caption: Signalling mechanism of nitrate mediated auxin modulation induces lateral root growth; (A) (a) NRT1.1 initially senses, taken up and transport by the NRT1.1 transporter, thereby changing its uptake affinity and modulating phosphorylation to activate signalling pathway. In low nitrate conditions, the phosphorylation switches NRT1.1 into the high-affinity system. This sensing ability of NO3− altering NRT1.1 phosphorylation causes calcium (Ca2+) efflux by the activation of phospholipase C (PLC). This results in varying the expression of (TGA1/4*) and nitrate transporter genes (NRT2.1, NRT2.2, NRT3.1) and nitrate assimilation genes (NIA1 and NiR). (b) T101A/chl1 mutant triggers Ca2+-ANR1 signalling from the endosomes under high NO3− supply. (c) Under adequate NO3− supply, AFB3 regulates NAC4 and OBP4 expression, which as a result affect the root renovation. (d) Finally, as a result of nitrate assimilation organic nitrogen is produced, this system includes miR167 and miR393, which regulates AFB3 and ARF8, respectively (B) In Auxin response network; Class ARF directly connects to the AuxRE (red arrow). Under low nitrate conditions, AUX/IAAs and TPLs repress transcriptional activation by class-ARFs. The degradation of Aux/IAA released this inhibition by connecting auxin and TIR1/AFB. (See text for further details).*TGA1/4 regulatory factors mediate nitrate response inside Arabidopsis root, and while the link of TGA4 to PLC is not approved. Other transcription factors, for instance, NRG2, NLP7, connection to Ca2+signalling is currently unknown.
